hypothetical protein (PA1894)

Organism: Pseudomonas aeruginosa PAO1
Location: Unknown
General function: oxidation-reduction process
Specific function: oxidoreductase activity, oxidoreductase activity, acting on paired donors, with incorporation or reduction of molecular oxygen, 2-oxoglutarate as one donor, and incorporation of one atom each of oxygen into both donors